SBML model, repository sybila/biodivine-boolean-models: Signal Transduction in Fibroblasts (part 4 of 4)

Publication: PMID 18250321

This model represents a set of generic, commonly expressed receptor signaling pathways, including EGFR, G-protein-coupled receptor (alpha i, alpha q, alpha 12/13, and alpha s ligands), integrin, and stress pathways.

- DGK: level 1 if S_27 = 1 and S_113 = 1 or S_21 = 1 or S_82 = 1 and S_125 = 1 and S_80 = 1; otherwise 0
   inputs: DAG (activates), PKC (activates), Ca (activates), Src (activates), PA (activates), EGFR (activates)
   EGFR [3, 6], Src [6], PKC [3, 6, 2], Ca [6, 2] and PA [6] can activate DGK. However, there are multiple isozymes of DGK that are regulated differently. [3, 6]. Our network will reflect activation pathways by EGFR [3, 6] OR (PKC AND DAG) [3] OR (Ca AND PA AND Src) [6, 2].
- Grb2: level 1 if S_82 = 1 and S_130 = 1 or S_21 = 1 or S_81 = 1; otherwise 0
   inputs: Src (activates), Shc (activates), EGFR (activates), Fak (activates)
   Shc [29, 24, 3, 27, 26, 4, 15, 22, 7, 13, 23] OR EGFR [21, 25, 16, 24, 17, 1, 19] can activate Grb2. In an OR with these two is Fak AND Src [2, 9, 4, 10, 14, 6, 27]. Fak and Src are AND because after Fak is activated by integrins, Src must phosphorylate the sites of Fak that activate Grb2 [2, 8, 18, 11].
- PTP1b: level 1 if not (S_14 = 1 or S_21 = 1 and S_123 = 1) or not (S_14 = 1 or S_21 = 1 or S_123 = 1); otherwise 0
   inputs: Stress (inhibits), EGFR (inhibits), EGF (activates)
   PTP1b is active unless regulated by EGFR bound to its ligand [1], or stress [2].
- IP3: level 1 if S_107 = 1 and S_2 = 1 or S_29 = 1 and S_2 = 1; otherwise 0
   inputs: PIP2_45 (activates), PLC_B (activates), PLC_g (activates)
   Either PLC_g OR PLC_B can hydrolyze PIP2_45 to IP3; both are AND to PIP2_45 [5, 16, 7, 12, 9, 24, 23, 18, 1, 22, 11, 8, 14, 19, 3, 20, 17, 2, 21, 6, 4].
- Mekk2: level 1 if S_107 = 1 and S_21 = 1 and not (S_95 = 1) or S_68 = 1 and not (S_95 = 1) and S_21 = 1 or S_92 = 1 and not (S_95 = 1) and S_21 = 1 or S_82 = 1 and not (S_95 = 1) and S_21 = 1; otherwise 0
   inputs: Grb2 (activates), Mekk2 (inhibits), Src (activates), EGFR (activates), PLC_g (activates), PI3K (activates)
   The regulation of Mekk2 is not clear. Mekk2 is associated with Lad in resting cells and Mekk2 must be associated with Lad to be activated. After activation, it is dissociated from Lad, but that dissociation is mediated by the activator, e.g., EGFR [2]. This appears to indicate that activation of Mekk2 by phosphorylation precludes subsequent activation by kinases. Thus, we will say that after Mekk2 is turned ON, it must then turn OFF on the next iteration. At that point Mekk2 can be activated again. Phosphorylation of Lad and Mekk2 by EGFR is necessary for the binding of effectors such as Src [
- RalGDS: level 1 if S_17 = 1 and S_58 = 1 and not (S_27 = 1 or S_90 = 1 and S_38 = 1 and S_135 = 1) or S_13 = 1 and S_58 = 1 and not (S_27 = 1 or S_90 = 1 and S_38 = 1 and S_135 = 1) or S_28 = 1 and S_58 = 1 and not (S_27 = 1 or S_90 = 1 and S_38 = 1 and S_135 = 1) or S_48 = 1 and S_58 = 1 and not (S_27 = 1 or S_90 = 1 and S_38 = 1 and S_135 = 1); otherwise 0
   inputs: alpha_iR (activates), alpha_sR (activates), PKC (inhibits), alpha_1213R (activates), B_Arrestin (activates), PIP3_345 (activates), alpha_qR (activates), Ras (inhibits), PDK1 (activates)
   Ras is a positive regulator of RalGDS, probably by attracting it to the membrane [20, 4, 14, 9, 12, 16, 11, 13, 17, 18, 1, 15, 2, 6, 10]. Once at the membrane, interaction with PDK1 releases an auto-inhibition [2]. While there is some data indicating that Ras is sufficient for RalGDS activation, that may be an artifact due to overexpression [2], so we will have Ras and PDK1 in an AND. PIP3_345 will be an input for RalGDS to indicate that the PDK1 interaction happens at the membrane (see information for PDK1). Phosphorylation by PKC is a suppressor of RalGDS [2], and it will be made dominant. A
- MLK1: level 1 if S_133 = 1 or S_122 = 1; otherwise 0
   inputs: Cdc42 (activates), Rac (activates)
   MLK1 is activated by Rac OR Cdc42 [2].
- Ga_1213: level 1 if S_17 = 1 and not (S_131 = 1) and not (S_99 = 1) or S_99 = 1 and S_131 = 1 and not (S_79 = 1); otherwise 0
   inputs: Gbg_1213 (dual effect), Ga_1213 (dual effect), alpha_1213R (activates), p115RhoGEF (inhibits)
   DEFAULT CONTENT
- Talin: level 1 if S_2 = 1 and not (S_100 = 1) or S_100 = 1 and not (S_82 = 1); otherwise 0
   inputs: Src (inhibits), PIP2_45 (activates), Talin (dual effect)
   We are defining Talin as ON when it is able to bind Integrins [11, 12]. That means that if Talin was OFF, PIP2_45 is necessary and sufficient to turn it ON. If Talin was ON, and Src OFF, it implies that Talin is bound to Integrins which is sufficient for Talin to stay ON [5, 7, 16, 17, 1, 26, 15, 6, 29, 21, 26, 18, 19, 20]. Even though PIP2_45 can stabilize Talin binding to Integrins, it is not necessary for Talin to remain ON as we're defining it [1, 29]. Src needs to be OFF for Talin to remain ON because phosphorylation of Integrins by Src displaces Talin [, 26, 8, 10, 23, 13, 16, 17, 19]. T
- Gas: level 1 if S_28 = 1 and not (S_101 = 1) and not (S_32 = 1) and not (S_3 = 1) or S_3 = 1 and not (S_39 = 1) and S_101 = 1; otherwise 0
   inputs: Gbg_s (dual effect), alpha_sR (activates), PKA (inhibits), Gas (dual effect), RGS (inhibits)
   The activator of Gas is the GPCR alpha-s_R [17, 1, 3, 12, 11]. Gbg_is a GDI for Gas, which keeps Gas OFF when it is OFF [7, 9, 8, 12]. PKA is a negative regulator [5, 1, 13], as is RGS [10, 6, 2, 15, 18, 12]. Gas is activated by alpha-s_R when Gas is OFF AND Gbg_is OFF AND PKA is OFF [1, 7, 9, 8, 5, 11, 13]. Gas is deactivated by RGS when Gas is GTP-bound (i.e., ON) [10, 6, 2, 4, 12]. Although PKA is a negative regulator, it only affects the initial activation of Gas, so PKA only affects Gas when Gas is OFF [5, 1, 11, 13]. We are requiring RGS to stimulate the GTPase activity of Gas, so if Gas
- ASK1: level 1 if S_22 = 1; otherwise 0
   inputs: Trx (activates)
   DEFAULT CONTENT
- Vinc: level 1 if S_100 = 1 and S_82 = 1 or S_74 = 1 and not (S_2 = 1) and S_103 = 1 and S_100 = 1; otherwise 0
   inputs: Vinc (activates), Actin (activates), Src (activates), PIP2_45 (inhibits), Talin (activates)
   In the model, Vinculin (Vinc) is considered ON when it is in the open conformation. Opening Vinc is a two step process [8]. Talin is required for one step [17, 9, 15, 16, 8, 12, 10]. It's not certain what is responsible for the second step; originally PIP2_45 was thought to be an activator of Vinc [9, 5, 15, 11, 17, 18, 10], so it might be a candidate. However, there is newer evidence that indicates that PIP2_45 is not required for activation, but, rather is involved in the negative regulation of Vinc [8, 21]. At this time, Src is a reasonable candidate [12, 8] and will be used. Therefore Vinc
- Ral: level 1 if S_11 = 1 or S_55 = 1 or S_96 = 1; otherwise 0
   inputs: CaM (activates), AND_34 (activates), RalGDS (activates)
   RalGDS is a positive regulator [1, 6, 2, 11, 12, 10, 9]. CaM is a positive regulator [13, 1, 8]. AND34 is a positive regulator of Ral [7]. These are all in an OR [1, 8, 7].
- TAO_12: level 1 if S_14 = 1; otherwise 0
   inputs: Stress (activates)
   TAO_1_2 is activated by stress {[1]-all}
- Gab1: level 1 if S_92 = 1 and S_21 = 1 and not (S_106 = 1) and not (S_76 = 1) or S_106 = 1 and S_135 = 1 and S_21 = 1 and not (S_76 = 1); otherwise 0
   inputs: Grb2 (activates), PIP3_345 (activates), EGFR (activates), Gab1 (dual effect), SHP2 (inhibits)
   Grb2 is a positive regulator and is necessary for the recruitment of Gab1 to the EGF receptor {[11, 12, 9, 2, 8, 6]. EGFR is a necessery positive regulator of Gab1 {[3, 10, 1, 4, 11, 8]}. PIP3_345 is also a positive regulator on the recruitment level, but only to prolong the activation of Gab1 {[14, 18, 6]}. SHP2 is a dominant negative regulator {[7, 4, 12, 16, 8]}. In summary, if Gab1 is OFF, EGFR AND Grb2 will turn it ON. If Gab1 is ON, EGFR AND PIP3_345 will keep it ON.
- PLC_g: level 1 if S_21 = 1 and S_135 = 1 and not (S_80 = 1 and S_7 = 1 and not (S_82 = 1) and not (S_130 = 1)) or S_130 = 1 and not (S_135 = 1) and not (S_21 = 1) and not (S_80 = 1) and not (S_7 = 1) and S_82 = 1 or S_82 = 1 and S_135 = 1 and S_130 = 1; otherwise 0
   inputs: PIP3_345 (dual effect), Src (dual effect), PA (inhibits), EGFR (dual effect), AA (dual effect), Fak (dual effect)
   PA [17, 23, 3], AA [17, 23], and {Fak [15, 5, 24, 20] AND EGFR [8, 6, 17, 19, 13, 2, 25, 28] AND Src [19, 1, 10, 14, 18, 11, 27]} are positive regulators and in an OR. After EGFR autophosphorylates (i.e., turns ON), Src is recruited and hyperphosphorylates EGFR, creating a second level of activation of the EGFR that allows EGFR to activate PLC_g (as well as Shc and PI3K). Since EGFR can only have one ON state (which in this model is defined as autophosphorylated EGFR, see EGFR), Src will become an input to PLC_g in an AND with EGFR. Finally, PIP3_345 is AND with EGFR AND Src [28].
- Sek1: level 1 if S_53 = 1 and S_102 = 1 or S_60 = 1 and S_102 = 1 or S_20 = 1 and S_102 = 1 or S_95 = 1 and S_102 = 1 or S_98 = 1 and S_102 = 1 or S_30 = 1 and S_102 = 1 or S_110 = 1 and S_102 = 1 or S_127 = 1 and S_102 = 1 or S_132 = 1 and S_102 = 1; otherwise 0
   inputs: MLK3 (activates), ASK1 (activates), MLK2 (activates), TAK1 (activates), Mekk2 (activates), Tpl2 (activates), Mekk1 (activates), Mekk4 (activates), MLK1 (activates), Mekk3 (activates)
   MEKK1 [8, 12, 5, 15, 7, 14, 2, 11, 1, 6] OR MEKK2 [5, 15, 14, 6, 11] OR MEKK3 [5, 15, 14, 6, 11] OR MEKK4 [5, 15, 14, 6, 1] OR MLK3 [12, 11, 5, 15, 14, 1, 11] OR MLK2 [5, 15, 1, 11] OR MLK1 [15, 10] OR Tlp2 [12, 5, 15, 14, 6, 3, 11, 16, 9] OR TAK1 [12, 5, 15, 14, 1, 11, 1] activate Sek1. ASK1 also activate Sek1 [12, 5, 15, 14, 11, 1, 4, 6], and since ASK1 is required for p38/SAPK activation, ASK1 will be in an AND with the other activators.
- p120RasGAP: level 1 if S_135 = 1 and not (S_130 = 1 or S_82 = 1) or S_21 = 1 and not (S_76 = 1 or S_130 = 1 or S_82 = 1) or S_125 = 1 and not (S_130 = 1 or S_82 = 1) or S_128 = 1 and not (S_130 = 1 or S_82 = 1) or S_2 = 1 and not (S_130 = 1 or S_82 = 1); otherwise 0
   inputs: PIP2_34 (activates), PIP3_345 (activates), Ca (activates), Src (inhibits), EGFR (activates), PIP2_45 (activates), SHP2 (inhibits), Fak (inhibits)
   DEFAULT CONTENT
- Mekk3: level 1 if S_122 = 1 and not (S_106 = 1) or S_136 = 1 and not (S_106 = 1) or S_10 = 1 and not (S_106 = 1); otherwise 0
   inputs: Trafs (activates), Rac (activates), IL1_TNFR (activates), Gab1 (inhibits)
   Gab1 is a negative regulator of Mekk3 [8, 6]. We will make it dominant. TNFR [8, 2, 4], Trafs [8, 7, 3], and Rac [8, 1] can all activate Mekk3 independently, so they are all in an OR.
- Akt: level 1 if S_38 = 1 and not (S_111 = 1) and (S_128 = 1 or S_135 = 1) and S_118 = 1 and S_82 = 1 or S_111 = 1 and not (S_67 = 1) or S_18 = 1 and not (S_111 = 1) and S_118 = 1 and S_82 = 1 and (S_128 = 1 or S_135 = 1); otherwise 0
   inputs: PIP2_34 (activates), PP2A (inhibits), CaMKK (activates), Akt (dual effect), PIP3_345 (activates), ILK (activates), Src (activates), PDK1 (activates)
   PIP3_345 [14, 25, 23, 73, 54, 63, 75, 55, 62, 16, 46, 68, 7, 61, 67, 3, 47, 53, 69, 26, 28, 35, 72, 30] OR PIP2_34 localizes Akt to the membrane [26, 30, 53, 14, 71, 57, 16, 9, 47, 69, 8, 64, 30]. After Akt becomes localized at the membrane PDK1 must phosphorylate Akt for it to become active [10, 71, 15, 12, 47, 26, 25, 64, 38, 19, 43, 20, 57, 44, 16, 9, 5, 58, 31, 14, 48, 55, 54, 59, 61, 76, 69, 4, 13, 2, 74, 60, 35, 62, 40, 49, 30], but only if Akt was OFF [62]. Alternatively, CamKK can do that phosphorylation [26, 32, 76], so CamKK and PDK1 are in an OR. Finally, ILK [14, 20, 42, 61, 31, 65
- Tab_12: level 1 if S_10 = 1 and not (S_6 = 1); otherwise 0
   inputs: Trafs (activates), p38 (inhibits)
   Tab_1_2 is activated by Trafs [3, 4]. p38 is a dominant negative regulator of Tab_1_2 [2, 1]
- DAG: level 1 if S_107 = 1 and S_2 = 1 and not (S_91 = 1 and S_113 = 1) or S_113 = 1 and not (S_91 = 1) or S_29 = 1 and S_2 = 1 and not (S_91 = 1 and S_113 = 1); otherwise 0
   inputs: DGK (inhibits), DAG (activates), PIP2_45 (activates), PLC_B (activates), PLC_g (activates)
   Everything that makes IP3 will also make DAG, so either PLC_g or PLC_B can hydrolyze PIP2_45 to IP3; both are AND to PIP2_45 [21, 28, 3, 25, 6, 16, 34, 30, 19, 35, 7, 17, 26, 14, 2, 31, 12, 1, 32, 5, 20] DGK is a negative regulator that inactivates DAG [23, 4, 8, 10, 11]. Although, another way to creat DAG exist through the conversion from PA, DAG synthesized from PA is monoDAG which does not seem to regulate the same effectors as polyDAG which is synthesized from PIP2_45. [8, 11, 10] Therfore, PA is not an input to DAG. Thus, the PA and PLC/PIP2_45 pathways are the two major ways to get DAG.
- Cbp: level 1 if S_82 = 1 and not (S_76 = 1); otherwise 0
   inputs: Src (activates), SHP2 (inhibits)
   SHP2 is a dominant negative regulator of Cbp [3, 2]. Src activates Cbp [4].
- Sos: level 1 if S_64 = 1 and S_44 = 1 and S_135 = 1 or S_92 = 1 and S_135 = 1 and not (S_45 = 1); otherwise 0
   inputs: Grb2 (activates), Nck (activates), PIP3_345 (activates), Erk (inhibits), PIP2_45 (inhibits), Crk (activates)
   PIP2_45 is a negative regulator of Sos, because when it binds Sos's PH domain, it keeps it closed and OFF [27] but has no effect in the activation process. When PI3K is active, it makes PIP3_345 which is necessary for Sos activity [3, 9, 27, 14]. However, activation of Sos is not sufficient for biological activity since is is also necessary that Sos be localized to the membrane. Thus, in this model Sos is defined as ON when it is active AND localized. Grb2 can localize Sos [8, 1, 22, 4, 6, 24, 2, 20, 11], as can Nck AND Crk [10]. Therefore, Grb2 OR {Nck AND Crk} activate Sos [10]. Erk breaks u
- MKPs: level 1 if S_45 = 1 and S_51 = 1 or S_88 = 1 and S_51 = 1 or S_6 = 1 and S_51 = 1; otherwise 0
   inputs: Erk (activates), SAPK (activates), cAMP (activates), p38 (activates)
   {ERK [10, 3, 5, 8, 11, 6, 9] OR SAPK [2, 1] OR p38 [5, 2, 1]} can activate MKPs, and they are in an AND with cAMP since cAMP induces MKP expression [, 1].
- Palpha_iR: level 1 if S_48 = 1 and S_124 = 1; otherwise 0
   inputs: alpha_iR (activates), GRK (activates)
   DEFAULT CONTENT
- ILK: level 1 if S_135 = 1; otherwise 0
   inputs: PIP3_345 (activates)
   ILK activation requires PIP3_345 [12, 2, 4, 13, 6]. It also requires phosphorylation on ser343, but the kinase for that is unknown so that requirement will need to be omitted [6]. With PIP3_345 activation, ILK is ON and can signal to AKT and GSK3 [6]. However, Integrins need to be ON for ILK to signal to alpha and beta Parvin and participate in focal adhesions dynamics [8, 1, 5, 11, 9, 7]. Thus, integrin stimulation of ILK amounts to a second ON state. Since each node can only have one ON state, integrins will be an input (in an AND relation with ILK) to the Parvins to indicate the two forms o
- Palpha_qR: level 1 if S_13 = 1 and S_124 = 1; otherwise 0
   inputs: GRK (activates), alpha_qR (activates)
   DEFAULT CONTENT
- MKK3: level 1 if S_95 = 1 and S_102 = 1 or S_20 = 1 and S_102 = 1 or S_98 = 1 and S_102 = 1 or S_132 = 1 and S_102 = 1 or S_62 = 1 and S_102 = 1 or S_105 = 1 and S_102 = 1 or S_60 = 1 and S_102 = 1 or S_30 = 1 and S_102 = 1 or S_53 = 1 and S_102 = 1 or S_110 = 1 and S_102 = 1; otherwise 0
   inputs: ASK1 (activates), MLK3 (activates), MLK2 (activates), PAK (activates), Mekk2 (activates), TAK1 (activates), TAO_12 (activates), Tpl2 (activates), Mekk4 (activates), MLK1 (activates), Mekk3 (activates)
   TAO_1_2 [12] OR Tpl2 [11, 5] OR TAK1 [6, 9, 3, 11, 2] OR MLK3 [9, 2, 11] OR MLK2 [11] OR MLK1 [11] OR MEKK4 [11, 5, 2] OR MEKK3 [8, 3, 11, 5, 14, 7] OR MEKK2 [11, 5] OR PAK [9, 5] can activate MKK3. ASK1 also activate MKK3 [6, 11, 9, 7, 3, 1, 13, 4, 5] and since ASK1 is required for p38/SAPK activation, ASK1 will be in an AND with the other activators.
- Rac: level 1 if S_9 = 1 and (not (S_62 = 1) and not (S_16 = 1) and S_97 = 1 and S_75 = 1 and S_133 = 1 and not (S_122 = 1) and not (S_50 = 1) and not (S_59 = 1) and not (S_19 = 1) or S_62 = 1 and S_87 = 1 and not (S_133 = 1) and not (S_122 = 1) and S_97 = 1 and S_75 = 1 or not (S_87 = 1) and S_97 = 1 and S_75 = 1 and S_133 = 1 and not (S_122 = 1)) and not (S_16 = 1 and not (S_62 = 1)) or S_50 = 1 and S_75 = 1 and S_97 = 1 and not (S_138 = 1 and S_122 = 1 or S_16 = 1 and not (S_62 = 1) or S_52 = 1 and S_122 = 1) or S_19 = 1 and S_75 = 1 and S_97 = 1 and not (S_138 = 1 and S_122 = 1 or S_16 = 1 and not (S_62 = 1) or S_52 = 1 and S_122 = 1) or S_59 = 1 and S_75 = 1 and S_97 = 1 and not (S_138 = 1 and S_122 = 1 or S_16 = 1 and not (S_62 = 1) or S_52 = 1 and S_122 = 1); otherwise 0
   inputs: p190RhoGAP (inhibits), Pix_Cool (activates), PAK (dual effect), RhoGDI (inhibits), Akt (inhibits), Integrins (activates), DOCK180 (dual effect), RalBP1 (inhibits), Tiam (dual effect), Cdc42 (dual effect), RasGRF_GRP (dual effect), Rac (dual effect), ECM (activates), Gbg_i (dual effect)
   Rac is defined ON when it is localized at the plasma membrane and GTP loaded. Akt is a negative regulator of Rac [15, 74, 43] and, based on other aspects of the network, will be made dominant when Rac is ON. RalBP1 [23, 52, 63] and p190RhoGAP [69, 61] are GAPs and negative regulators for Rac. RhoGDI is also a negative regulator of Rac [71, 37, 72, 1, 22, 45] because it sequesters GDP/GTP bound Rac. Cell attachment to ECM required for Rac to be localized at the plasma membrane, therefore, ECM AND Integrins a necessary for Rac activation [57]. PAK [67] OR Integrins AND ECM [64] are able to break
- GRK: level 1 if S_131 = 1 and S_2 = 1 and not (S_49 = 1 or S_45 = 1) or S_3 = 1 and S_2 = 1 and not (S_49 = 1 or S_45 = 1) or S_58 = 1 and S_82 = 1 and not (S_49 = 1 or S_45 = 1) or S_87 = 1 and S_2 = 1 and not (S_49 = 1 or S_45 = 1) or S_26 = 1 and S_2 = 1 and not (S_49 = 1 or S_45 = 1); otherwise 0
   inputs: Gbg_1213 (activates), Gbg_s (activates), RKIP (inhibits), Gbg_q (activates), B_Arrestin (activates), Erk (inhibits), Src (activates), PIP2_45 (activates), Gbg_i (activates)
   We are modeling GRK mostly after GRK2. Erk negatively regulates GRK {[8]}. It will be made dominant. RKIP is also a negative regulator to inhibit GRK2 {[7, 4]} {Gbg_s OR Gbg_i OR Gbg_q OR Gbg_12_13} AND PIP2_45 positively regulate GRK {[2, 3]} B_Arrestin AND Src are positive regulators {[8, 9]}. PKC only enhances, so it is included as an input, but it drops out of the logic {[3]}.
- Ca: level 1 if S_129 = 1 and not (S_85 = 1); otherwise 0
   inputs: ExtPump (inhibits), IP3R1 (activates)
   Ca is turned ON when IP3R is ON [12, 14, 2, 7, 1, 5, 8, 3, 4, 9, 13, 10, 6]. Ca is turned OFF by external calcium pump (ExtPmp; [11]). We will make negative regulation by the pump dominant.
- PTPa: level 1 if S_27 = 1; otherwise 0
   inputs: PKC (activates)
   DEFAULT CONTENT
- Mekk1: level 1 if S_133 = 1 or S_92 = 1 and S_81 = 1 or S_122 = 1 or S_35 = 1 and (S_92 = 1 or S_81 = 1) or S_54 = 1 and (S_92 = 1 or S_81 = 1) or S_90 = 1 or S_10 = 1 or S_40 = 1; otherwise 0
   inputs: Grb2 (activates), NIK (activates), GCK (activates), Cdc42 (activates), Trafs (activates), Shc (activates), Rac (activates), Rho (activates), Ras (activates)
   NIK [15, 9, 20, 17, 11, 16, 19], Rho [1], Rac [9, 1, 13, 10, 19], Cdc42 [9, 1, 13], Ras [9, 19, 8], Gck [17, 9, 19, 7], Trafs [9, 7, 2, 14, 19]), and Grb2 AND Shc [9, 3] can all activate Mekk1. They are all in an OR. Other interactions are either not clear in their effects (e.g., Fak [18]) or are accounted for elsewhere (e.g., RhoGEF [5]) and are not included as inputs.
- PIP2_34: level 1 if S_56 = 1 and not (S_128 = 1) and S_68 = 1 or S_128 = 1 and not (S_83 = 1) and not (S_47 = 1); otherwise 0
   inputs: PI4K (activates), PIP2_34 (dual effect), PI5K (inhibits), PTEN (inhibits), PI3K (activates)
   PI3K AND PI4K will turn ON PIP2_34 [10, 13, 25, 9, 2, 20, 7, 21, 23, 22, 24, 3, 12, 18]. PTEN OR PI5K can turn OFF PIP2_34 by phosphoylation or dephosphorylation conversions [14, 24, 1, 8, 19, 16, 21, 3, 15]. These negative regulators will only turn PIP2_34 OFF if it was ON.
- IP3R1: level 1 if S_32 = 1 and not (S_67 = 1 and S_129 = 1 or S_125 = 1 and not (S_94 = 1) and S_129 = 1 or S_55 = 1 and S_129 = 1 and S_125 = 1) or S_94 = 1 and S_125 = 1 and not (S_125 = 1 and not (S_94 = 1) and S_129 = 1 or S_55 = 1 and S_129 = 1 and S_125 = 1) or S_87 = 1 and not (S_125 = 1 and not (S_94 = 1) and S_129 = 1 or S_55 = 1 and S_129 = 1 and S_125 = 1 or S_129 = 1 and not (S_94 = 1) and not (S_32 = 1) and not (S_67 = 1) and not (S_125 = 1) and S_55 = 1 and S_87 = 1); otherwise 0
   inputs: CaM (dual effect), IP3 (dual effect), PKA (dual effect), PP2A (inhibits), Ca (dual effect), Gbg_i (activates), IP3R1 (dual effect)
   IP3R is activated by several pathways. IP3 binding in the presence of Ca activates IP3R [17, 20, 4, 12, 2, 9, 11, 5, 7, 13, 19, 18, 8, 6, 3]. PKC phosphorylates IP3R increasing the affinity of IP3 binding to IP3R, and therefore is not suffucient or required for any activity regulation, and will fall out of the logic [3]. IP3R can be also activated by phosphorylation by PKA [6] OR binding of Gbg_i [10, 14]. The inactivation of IP3R is conducted when Ca AND CAM are present [6, 3]. IP3R can also be inactivated when Ca is present without IP3 [3]. PP2A is a negative regulator that is dominant to PK
- Fak: level 1 if S_75 = 1 and S_100 = 1 and not (S_83 = 1 and S_130 = 1) or S_82 = 1 and S_130 = 1 and not (S_83 = 1 and S_130 = 1); otherwise 0
   inputs: PTEN (inhibits), Src (activates), Integrins (activates), Talin (activates), Fak (activates)
   For the model, Fak is defined as ON when it is autophosphorylated and associated with integrins [45, 41, 8, 11, 48, 54, 6, 23, 13, 35, 9, 3, 50, 26, 7, 20, 24, 53, 16, 43, 40, 30, 29, 1, 25, 15, 20]. Since Talin is the protein that recruits and binds Fak to Integrins [42, 14, 20], Talin AND Integrins must be ON for Fak to be ON. (Note that Integrins ON implies the presence of ECM [see Integrins], so ECM is indirectly required for Fak to be ON. When Fak is ON, it attracts Src which phosphorylates Fak on additional sites, allowing downstream signaling [19, 41, 14, 22, 39, 24, 14, 37, 45, 54, 12,
- Gbg_1213: level 1 if S_17 = 1 and not (S_99 = 1) and not (S_131 = 1) or S_99 = 1; otherwise 0
   inputs: Gbg_1213 (inhibits), Ga_1213 (dual effect), alpha_1213R (activates)
   Gbg_12_13 is an idealized Gbg that specifically binds Ga_12_13. Gbg_12_13 is activated by the GPCR alpha-12_13_R when it is associated with Ga12_13 (i.e., when both Ga_12_13 and Gbg_12_13 are OFF). It is deactivated when Ga_12_13 is GDP-bound (OFF) unless they are both OFF and alpha-12_13_R is ON. If Ga_12_13 is ON, then Gbg_12_13 is separated and is ON. {[8, 1, 9, 6, 7, 3, 2]}
- Mekk4: level 1 if S_133 = 1 or S_122 = 1; otherwise 0
   inputs: Cdc42 (activates), Rac (activates)
   Mekk4 is activated by Cdc42 OR Rac [2].
- Cdc42: level 1 if S_133 = 1 and not (S_16 = 1) and S_9 = 1 and not (S_16 = 1 and S_82 = 1) or S_9 = 1 and not (S_133 = 1) and not (S_122 = 1) and S_62 = 1 and S_87 = 1 and not (S_16 = 1 and S_82 = 1); otherwise 0
   inputs: p190RhoGAP (activates), Pix_Cool (dual effect), PAK (activates), RalBP1 (activates), Graf (activates), RhoGDI (inhibits), Cdc42 (dual effect), Src (activates), Rac (inhibits), Gbg_i (activates)
   RhoGDI is a dominant negative regulator of Cdc42 [32, 35, 33, 1, 7]. This is true whether Cdc42 is ON or OFF [9]. Src enhances RhoGDI's negative influence [17] and therefore will be required for RhoGDI to have any effect. RalBP1 [21, 15, 26, 22], p190RhoGap [30, 25], and Graf [3] are GAP's and therfore negative regulators. When Cdc42 is ON, they turn it OFF, unless Pix_Cool is ON to keep Cdc42 ON [24]. Pix_Cool is a GEF and therefore a positive regulator [27, 7, 24]. In order to regulate Cdc42, Pak and Gbg_i must be ON [24] and Rac AND Cdc42 must be OFF because when they are ON, the block the
- PKC_primed: level 1 if S_134 = 1 and not (S_27 = 1) or S_27 = 1 and S_38 = 1 and not (S_134 = 1) or S_38 = 1 and not (S_27 = 1); otherwise 0
   inputs: PKC (dual effect), PKC_primed (dual effect), PDK1 (activates)
   DEFAULT CONTENT
- PIP3_345: level 1 if S_68 = 1 and S_2 = 1 and not (S_83 = 1 and S_135 = 1) or S_47 = 1 and S_128 = 1 and not (S_83 = 1 and S_135 = 1); otherwise 0
   inputs: PIP2_34 (activates), PI5K (activates), PTEN (inhibits), PIP3_345 (activates), PIP2_45 (activates), PI3K (activates)
   PI3K AND PIP2_45 can activate PIP3_345 [20, 36, 43, 37, 53, 17, 35, 11, 51, 58, 1, 24, 48, 41, 40, 57, 14, 18, 21, 13, 45, 29, 56, 2, 55, 34, 26, 30, 25, 10, 33, 7, 44, 12, 27, 15, 8, 46, 3, 54]. PI5K AND PIP2_34 can also activate [25, 4, 33]. PTEN is a negative regulator, but only if PIP3_345 was ON [6, 56, 49, 47, 32, 31, 26, 57, 29, 55, 16, 28, 53, 54, 38, 4, 12, 1, 33, 42, 52, 19, 5, 50]. PIP3_345 turns OFF if no stimuli is present [53].
- IL1_TNFR: level 1 if S_23 = 1; otherwise 0
   inputs: IL1_TNF (activates)
   IL-1_TNFR is stimulated by IL1_TNF.
- PLD: level 1 if S_35 = 1 and S_74 = 1 and (S_135 = 1 or S_2 = 1) and not (S_1 = 1) or S_122 = 1 and S_74 = 1 and (S_135 = 1 or S_2 = 1) and not (S_1 = 1) or S_1 = 1 and (S_2 = 1 or S_135 = 1) or S_27 = 1 and S_74 = 1 and (S_2 = 1 or S_135 = 1) and not (S_1 = 1) or S_133 = 1 and S_74 = 1 and (S_135 = 1 or S_2 = 1) and not (S_1 = 1); otherwise 0
   inputs: Actin (activates), PKC (activates), Cdc42 (activates), PIP3_345 (activates), Rac (activates), Rho (activates), PIP2_45 (activates), ARF (dual effect)
   PIP3_345 [6, 44, 27] OR PIP2_45 [25, 3, 27, 10, 13, 31, 14, 6, 38, 44, 22, 37, 18, 19, 34] are required (but not sufficient) for PLD activity. Required co-factors include ARF [43, 12, 3, 9, 13, 38, 39, 37, 21, 15, 7, 1, 25, 27, 31, 28, 42, 41, 19, 23, 34, 4, 44, 22] OR Rac[27, 43, 38, 44, 34, 24] OR Rho [11, 25, 7, 3, 43, 38, 44, 30, 16, 23, 19, 35, 34, 24] OR Cdc42 [34, 24, 43, 44, 33] OR PKC [43, 9, 15, 3, 5, 25, 27, 38, 39, 7, 41, 19, 35, 34, 44] OR {Ral AND ARF} [36, 8, 11, 3, 42, 19, 34, 17, 29]. Actin (when monomeric [OFF]) is a negative regulator [45, 34, 44], but ARF is dominant to it
- p190RhoGAP: level 1 if S_82 = 1 and (not (S_138 = 1) or not (S_109 = 1) or S_130 = 1) or S_130 = 1 and S_82 = 1; otherwise 0
   inputs: p190RhoGAP (dual effect), p120RasGAP (inhibits), Src (activates), Fak (activates)
   DEFAULT CONTENT
- MLCP: level 1 if S_32 = 1 and S_8 = 1 and not (S_43 = 1 or S_27 = 1 or S_118 = 1 or S_62 = 1) or not (S_8 = 1 or S_62 = 1 or S_27 = 1 or S_32 = 1 or S_43 = 1 or S_118 = 1); otherwise 0
   inputs: RhoK (dual effect), PAK (inhibits), PKC (inhibits), PKA (activates), Raf (inhibits), ILK (inhibits)
   RhoK [8, 9, 1, 12, 7, 16, 10, 14, 6, 11] OR ILK [8, 4, 6] OR PAK [5, 15, 6] OR Raf [2, 15, 6] OR PKC [6, 11] are negative regulators. PKA counteracts the phosphorylation of MLCP by RhoK, therefore it is a positive regulator of MLCP, dominant to RhoK [6]. MLCP will be ON otherwise [11].